Kinetic measurements of one enzymatic reaction
Curvularia inaequalis: chloride peroxidase (EC 1.11.1.10).
  - forward direction; recombinant; pH 6.3; kcat/Km(H2O2) 5.8e+06 M^-1 s^-1, concentration(Br-) 0.0001 M, kcat 15.2 s^-1, concentration(unknown compound) 1e-08 M, Km(H2O2) 2.6e-06 M, concentration(H2O2) 0 to 0.002 M
Curvularia inaequalis: chloride peroxidase (EC 1.11.1.10), CPO (P49053).
  - forward direction; recombinant; pH 5; kcat 200 s^-1, concentration(Br-) 0 to 0.001 M, concentration(H2O2) 0.002 M, concentration(unknown compound) 1e-08 M, Km(Br-) 1.5e-05 M, kcat/Km(Br-) 1.3e+07 M^-1 s^-1
  - forward direction; recombinant; pH 6.3; concentration(H2O2) 0.002 M, kcat/Km(Br-) 8.3e+05 M^-1 s^-1, Km(Br-) 2.58e-05 M, concentration(unknown compound) 1e-08 M, kcat 21.3 s^-1, concentration(Br-) 0 to 0.001 M
  - forward direction
  - forward direction; recombinant; pH 5; concentration(Br-) 0.0001 M, concentration(H2O2) 0 to 0.002 M, kcat/Km(H2O2) 3.7e+06 M^-1 s^-1, kcat 183 s^-1, Km(H2O2) 4.91e-05 M, concentration(unknown compound) 1e-08 M
Pseudomonas fluorescens: bromide peroxidase (EC 1.11.1.18), estF (P22862). Source: Molecular basis of perhydrolase activity in serine hydrolases (PMID 15803517).
  - forward direction; recombinant; pH 5.5, 25 °C; Vmax/Km(H2O2) 216.7 l g^-1 s^-1, concentration(Monochlorodimedone) 0.00018 M, Km(H2O2) 0.017 ± 0.004 M, concentration(Br-) 0.09 M, Vmax 3.667e-06 ± 3.333e-07 mol s^-1 g^-1, concentration(H2O2) 0.005 to 0.2 M
  - forward direction

Reaction: H2O2 + Monochlorodimedone + Br- <-> Monobromo-monochlorodimedon + H2O (SABIO-RK)